Igf2bp2: innate immunity interactions
Curated in InnateDB. Organism: Mus musculus.

- Eed interacts with Igf2bp2 (physical association). coimmunoprecipitation, stem cell, embryo, PMID 24457600; affinity chromatography technology, PMID 24457600
- Sox2 interacts with Igf2bp2 (physical association; Igf2bp2 dna). chromatin immunoprecipitation assay, squamous epithelial cell, squamous cell carcinoma cell, PMID 24909994